Proposed role of KCs in HS pathogenesis
The Multifaceted Role of Keratinocytes in Hidradenitis Suppurativa Pathogenesis. Chiara Moltrasio, et al. Exp Dermatol. 2026 May 12;35(NA). PMC13168781, F1

The proposed role of KCs in HS pathogenesis. KCs could act as drivers of inflammation by integrating predisposing genetic factors, mechanical stress, hormonal dysregulation, microbiota alteration and immune‐related signals. During early stages of disease (upper half of the figure) intrinsic KCs dysfunction triggers the release of CCL‐3, CXCL‐3 and IL‐8, which in turn promote the recruitment of distinct immune cells, including neutrophils, CD8+ T cells and natural killer cells, to the epidermis. Then, immune‐activated epidermal KCs express a wide array of proinflammatory cytokines and chemokines—such as TNF‐α, IL‐1β, IL‐17C, IL‐36, CXCL1 and CXCL8, which further drive the recruitment and activation of several immune cell types, including neutrophils, macrophages and dendritic cells. Crosstalk with Th1 and Th17 cells further amplifies inflammation through IL‐17A/F‐dependent signalling, also promoting the shift towards a dermal inflammation in later stages of HS (lower half of the figure). Dermal tunnels, typical of late HS, are characterized by highly proliferative keratinocytes forming a central lumen. Dermal tunnel KCs express several proinflammatory mediators including, among others, IL‐17C, IL‐1β, IL‐6, IL‐36α, CXCL1 and CXCL8, that could promote transepithelial chemokine gradients favouring immune cell recruitment and further inflammation. Tunnel KCs are also characterized by increased expression of K6, K16, and K17, S100A7/8/9 and neutrophil gelatinase‐associated LCN2. Microbial dysbiosis and subsequent biofilm formation within the tunnel perpetuate the inflammatory context. Dynamic crosstalk among tunnel KCs, fibroblasts and immune cells—together with epithelial–mesenchymal transition (EMT)—the latter through overrepresentation of TGF‐β receptor signalling pathway, drives tunnel persistence, thus sustaining HS late‐stage chronic inflammation. Based on this pathogenetic model, targeting KCs activity and differentiation with keratinolytics, and immune‐related inflammation with anti‐IL‐17 agents has already demonstrated efficacy in treating HS. Recent genetic studies have identified, among others, SOX9, KLF5 and CXCR4 as potential significant factors in the pathogenesis of HS, offering promising novel targets for therapeutic intervention. A thorough understanding of these genes could lead to increasingly effective treatment strategies

Candidate Homo sapiens genes, from OCR of the figure and alias matching: CXCL3, CCL3, CXCL1, CXCR4, KLF5, CTNNB1, SOX9, STAT1, IL1B, CCL5, IL36G, KRT16, KRT17, S100A7, S100A8, S100A9, IL36A, LCN2
